Category: GLAUCOMA 1, OPEN ANGLE, A
Organism: Homo sapiens
Source: DisGeNet, disease

Members (2):
1. CYP1B1, MYOC